MNXR196611: 8-oxo-dGTP diphosphatase

Reaction: diphosphate (MNXM11) + 8-oxo-GMP (MNXM1372082) + H(+) (MNXM1) = 8-oxo-GTP (MNXM1371549) + H2O (WATER)
Mass and charge balanced.
Compounds:
- diphosphate (MNXM11; chebi:33019), HO7P2, charge -3, SMILES [H]OP(=O)([O-])OP(=O)([O-])[O-]
- 8-oxo-GMP (MNXM1372082; chebi:145694), C10H12N5O9P, charge -2, SMILES NC1=NC2=C(NC(=O)N2[C@@H]2O[C@H](COP(=O)([O-])[O-])[C@@H](O)[C@H]2O)C(=O)N1
- H(+) (MNXM1; mnx:PROTON), H, charge 1, SMILES [H+]
- 8-oxo-GTP (MNXM1371549; chebi:143553), C10H12N5O15P3, charge -4, SMILES NC1=NC2=C(NC(=O)N2[C@@H]2O[C@H](COP(=O)([O-])OP(=O)([O-])OP(=O)([O-])[O-])[C@@H](O)[C@H]2O)C(=O)N1
- H2O (WATER; mnx:WATER), H2O, charge 0, SMILES [H]O[H]
EC numbers: 3.6.1.55 (8-oxo-dGTP diphosphatase)

The same reaction in each source database:
- MetaCyc RXN-11397: 8-oxo-GTP + H2O => H+ + 8-oxo-GMP + diphosphate
- Rhea 67616: 8-oxo-GTP + H2O = 8-oxo-GMP + diphosphate + H(+)
- SABIO-RK 14971: H2O + 8-oxo-GTP = Diphosphate + 8-oxo-GMP
